Operon: yqjCDEK
Species: Escherichia coli K-12 MG1655
Database: RegulonDB 14.5
Location: 3248969-3250376, forward strand
Promoter sequences: the transcription start is the capital letter

Genes in order:
1. yqjC (b3097): DUF1090 domain-containing protein YqjC
2. yqjD (b3098): ribosome- and membrane-associated DUF883 domain-containing protein YqjD
3. yqjE (b3099): inner membrane protein YqjE
4. yqjK (b3100): PF13997 family protein YqjK

Transcription units:
- yqjC, yqjD, yqjE, yqjK, from promoter yqjCp (sigma38), start -82 from yqjC, sequence ctgttatccgaaacatatcactcactttggtgatttcaccgtaactgtctatgattaatgAggcggtggttaacactaccg. Weak evidence.
- yqjD, from promoter yqjDp (sigma38), start -105 from yqjD, sequence tggcggaacgccagcaagatttagccgaggcgaagcaaaaaggcgatgccgataagattgCcaaacgcgaacggaaactgg. Unrated evidence.
